Reactions and enzymes of one metabolic pathway
- phosphoglucosamine mutase (EC 5.4.2.10) [Escherichia coli K-12 glmM; Bacillus subtilis subsp. subtilis str. 168 glmM]; phosphoglucomutase (alpha-D-glucose-1,6-bisphosphate-dependent) (EC 5.4.2.2) [Homo sapiens PGM1, PGM2; Mus musculus Pgm1, Pgm2; Saccharomyces cerevisiae S288C PGM1, PGM2; Escherichia coli K-12 pgm; Arabidopsis thaliana At1g23190, At1g70730, PGMP; Bacillus subtilis subsp. subtilis str. 168 pgcA]; phosphoacetylglucosamine mutase (EC 5.4.2.3) [Homo sapiens PGM3; Mus musculus Pgm3; Saccharomyces cerevisiae S288C PCM1; Arabidopsis thaliana DRT101]; phosphoglucomutase (glucose-cofactor) (EC 5.4.2.5); phosphomannomutase (EC 5.4.2.8) [Homo sapiens PMM1, PMM2; Mus musculus Pmm1, Pmm2; Saccharomyces cerevisiae S288C SEC53; Escherichia coli K-12 manB; Arabidopsis thaliana PMM]: alpha-D-glucose 1-phosphate = D-glucose 6-phosphate
   note: natural substrates
   ids: KEGG R08639; MetaCyc PHOSPHOGLUCMUT-RXN,RXN-16999; SABIO-RK 12817,7674; BRENDA BR18,BS1162
- glucose-1-phosphate thymidylyltransferase (EC 2.7.7.24) [Escherichia coli K-12 rfbA, rffH; Bacillus subtilis subsp. subtilis str. 168 rmlA]; UTP-monosaccharide-1-phosphate uridylyltransferase (EC 2.7.7.64) [Arabidopsis thaliana USP]; UTP-glucose-1-phosphate uridylyltransferase (EC 2.7.7.9) [Homo sapiens UGP2; Mus musculus Ugp2; Saccharomyces cerevisiae S288C UGP1, YHL012W; Escherichia coli K-12 galF, galU; Arabidopsis thaliana GLCNAC1PUT2, UGP1, UGP2, UGP3; Bacillus subtilis subsp. subtilis str. 168 gtaB, yngB, ytdA]: dTTP + alpha-D-glucose 1-phosphate = diphosphate + dTDP-alpha-D-glucose
   note: natural substrates
   ids: KEGG R02328; MetaCyc DTDPGLUCOSEPP-RXN; SABIO-RK 2281,8935; BRENDA BR47871,BS426212
- fructose-bisphosphatase (EC 3.1.3.11) [Homo sapiens FBP1, FBP2; Mus musculus Fbp1, Fbp2; Saccharomyces cerevisiae S288C FBP1; Escherichia coli K-12 fbp, yggF, glpX; Arabidopsis thaliana CFBP1, CYFBP; Bacillus subtilis subsp. subtilis str. 168 fbp, glpX]; acid phosphatase (EC 3.1.3.2) [Homo sapiens ACP7, ACP5, ACP1, ACP2, ACP3; Mus musculus Acp7, Acp5, Acp1, Acp2, Acp3; Saccharomyces cerevisiae S288C PHO3, PHO5, PHO11, PHO12, DIA3, LTP1; Escherichia coli K-12 aphA; Arabidopsis thaliana PAP10, PAP11, PAP12, PAP13, PAP15, PAP17, PAP18, PAP19, PAP20, PAP21, PAP22, PAP23]; sugar-phosphatase (EC 3.1.3.23) [Escherichia coli K-12 hxpA, hxpB, ybiV, yidA, yigL; Bacillus subtilis subsp. subtilis str. 168 araL]; inositol-phosphate phosphatase (EC 3.1.3.25) [Homo sapiens IMPA1, IMPA2; Mus musculus Impa1, Impa2; Saccharomyces cerevisiae S288C INM1, INM2; Escherichia coli K-12 suhB; Arabidopsis thaliana HISN7, IMPL1, VTC4; Bacillus subtilis subsp. subtilis str. 168 suhB]; 4-phytase (EC 3.1.3.26); inositol-1,4-bisphosphate 1-phosphatase (EC 3.1.3.57) [Homo sapiens BPNT1, INPP1; Mus musculus Bpnt1, Inpp1; Arabidopsis thaliana SAL1, SAL2, SAL3, SAL4]; L-galactose 1-phosphate phosphatase (EC 3.1.3.93) [Arabidopsis thaliana HISN7, VTC4]: myo-inositol phosphate + H2O = myo-inositol + phosphate
   note: Acts on five of the six isomers of myo-inositol phosphate, all except myo-inositol 2-phosphate, but does not act on myo-inositol bearing more than one phosphate group. It also acts on adenosine 2'-phosphate (but not the 3'- or 5'- phosphates), sn-glycerol 3-phosphate and glycerol 2-phosphate. Two isoforms are known |CITS: [9322233]|.; natural substrates
   ids: KEGG R01185,R01187,R07343; MetaCyc MYO-INOSITOL-1OR-4-MONOPHOSPHATASE-RXN,RXN0-5408; SABIO-RK 1422,1424,9216; BRENDA BR26031
- dTDP-4-dehydrorhamnose reductase (EC 1.1.1.133) [Escherichia coli K-12 rfbD; Arabidopsis thaliana NRS/ER]: dTDP-beta-L-rhamnose + NADP+ = dTDP-4-dehydro-beta-L-rhamnose + NADPH + H+
   note: natural substrates
   ids: KEGG R02777; MetaCyc DTDPDEHYRHAMREDUCT-RXN; SABIO-RK 2654; BRENDA BR29200,BS187147
- scyllo-inosamine-4-phosphate amidinotransferase (EC 2.1.4.2): L-arginine + 1-amino-1-deoxy-scyllo-inositol 4-phosphate = L-ornithine + 1-guanidino-1-deoxy-scyllo-inositol 4-phosphate
   note: natural substrates
   ids: KEGG R03477; MetaCyc 2.1.4.2-RXN; BRENDA BR43956
- no enzyme assigned: N1-Amidinostreptamine 6-phosphate + L-Arginine <=> Streptidine 6-phosphate + L-Ornithine
   note: StrB1/2; natural substrates
   ids: KEGG R05547; MetaCyc RXN-11099
- glutamine-scyllo-inositol transaminase (EC 2.6.1.50): L-glutamine + 2,4,6/3,5-pentahydroxycyclohexanone = 2-oxoglutaramate + 1-amino-1-deoxy-scyllo-inositol
   note: natural substrates
   ids: KEGG R02781; MetaCyc 2.6.1.50-RXN; BRENDA BR47697,BS356684
- 1D-1-guanidino-3-amino-1,3-dideoxy-scyllo-inositol transaminase (EC 2.6.1.56): 1D-1-guanidino-3-amino-1,3-dideoxy-scyllo-inositol + pyruvate = 1D-1-guanidino-1-deoxy-3-dehydro-scyllo-inositol + L-alanine
   note: natural substrates
   ids: KEGG R03502; MetaCyc 2.6.1.56-RXN; BRENDA BR47700
- no enzyme assigned; scyllo-inosamine 4-kinase (EC 2.7.1.65);  (EC 2.7.1): ATP + 1D-1-guanidino-3-amino-1,3-dideoxy-scyllo-inositol = 1D-1-guanidino-3-amino-1,3-dideoxy-scyllo-inositol 6-phosphate + ADP
   note: enzyme not yet characterized; Evidence for this reaction is described in |CITS: [11976115] [6076630]|.; natural substrates
   ids: KEGG R08844; MetaCyc RXN-11098; BRENDA BS353498
- glucokinase (EC 2.7.1.2) [Saccharomyces cerevisiae S288C EMI2, GLK1; Escherichia coli K-12 glk; Bacillus subtilis subsp. subtilis str. 168 glcK]; fructokinase (EC 2.7.1.4) [Escherichia coli K-12 mak; Arabidopsis thaliana At2g31390, At1g06030, At1g06020, At3g59480, At4g10260, At1g66430, At5g51830, At1g50390; Bacillus subtilis subsp. subtilis str. 168 gmuE]; allose kinase (EC 2.7.1.55) [Escherichia coli K-12 alsK]; N-acetylglucosamine kinase (EC 2.7.1.59) [Homo sapiens NAGK; Mus musculus Nagk; Saccharomyces cerevisiae S288C NGK1; Escherichia coli K-12 nagK]; N-acylmannosamine kinase (EC 2.7.1.60) [Homo sapiens GNE, NAGK; Mus musculus Gne, Nagk; Escherichia coli K-12 nanK]; glucose-6-phosphatase (EC 3.1.3.9) [Homo sapiens G6PC1, G6PC2, G6PC3; Mus musculus G6pc1, G6pc2, G6pc3]; hexokinase (EC 2.7.1.1) [Homo sapiens HKDC1, HK1, HK2, HK3, GCK; Mus musculus Hkdc1, Hk1, Hk2, Hk3, Gck; Saccharomyces cerevisiae S288C HXK1, HXK2; Arabidopsis thaliana HXK1, HXK2, HXK3, At3g20040, At1g47840, At4g37840]: ATP + alpha-D-glucose = ADP + D-glucose 6-phosphate
   note: natural substrates
   ids: KEGG R00299; MetaCyc GLUCOKIN-RXN; SABIO-RK 6915,793,9175; BRENDA BR47759,BS452237
- no enzyme assigned: dTDP-L-rhamnose <=> dTDP-L-dihydrostreptose
   note: The conversion of |FRAME: DTDP-RHAMNOSE| to |FRAME: DTDP-L-DIHYDROSTREPTOSE| remains uncharacterized (in |CITS: [17390001]|).; natural substrates
   ids: KEGG R05516; MetaCyc RXN-9467
- no enzyme assigned: D-Glucose 1-phosphate + Nucleoside triphosphate + Amino group donor + Activated methyl group <=> NDP-N-methyl-L-glucosamine + Orthophosphate
   note: unclear reaction, multi-step reaction   The products of the strF and/or strG genes may be involved in the formation of N-methyl-L-glucosamine moiety of Streptomycin.; natural substrates, multi-step reaction, generic
   ids: KEGG R05512
- inositol-3-phosphate synthase (EC 5.5.1.4) [Homo sapiens ISYNA1; Mus musculus Isyna1; Saccharomyces cerevisiae S288C INO1; Arabidopsis thaliana IPS1, IPS2, IPS3]: D-glucose 6-phosphate = 1D-myo-inositol 3-phosphate
   note: natural substrates
   ids: KEGG R07324; MetaCyc MYO-INOSITOL-1-PHOSPHATE-SYNTHASE-RXN; SABIO-RK 1181; BRENDA BR262
- dTDP-glucose 4,6-dehydratase (EC 4.2.1.46) [Escherichia coli K-12 rfbB, rffG; Bacillus subtilis subsp. subtilis str. 168 rfbB]; UDP-glucose 4,6-dehydratase (EC 4.2.1.76) [Homo sapiens TGDS; Mus musculus Tgds; Arabidopsis thaliana RHM1, RHM2, RHM3]: dTDP-alpha-D-glucose = dTDP-4-dehydro-6-deoxy-alpha-D-glucose + H2O
   note: natural substrates
   ids: KEGG R06513; MetaCyc DTDPGLUCDEHYDRAT-RXN; SABIO-RK 2648,8948; BRENDA BR425
- apiose 1-reductase (EC 1.1.1.114); inositol 2-dehydrogenase (EC 1.1.1.18) [Bacillus subtilis subsp. subtilis str. 168 iolG]: myo-inositol + NAD+ = 2,4,6/3,5-pentahydroxycyclohexanone + NADH + H+
   note: natural substrates
   ids: KEGG R01183; MetaCyc MYO-INOSITOL-2-DEHYDROGENASE-RXN; SABIO-RK 1420; BRENDA BR36703,BS187060
- guanidinodeoxy-scyllo-inositol-4-phosphatase (EC 3.1.3.40): 1-guanidino-1-deoxy-scyllo-inositol 4-phosphate + H2O = 1-guanidino-1-deoxy-scyllo-inositol + phosphate
   note: natural substrates
   ids: KEGG R03496; MetaCyc 3.1.3.40-RXN; BRENDA BR10690
- dTDP-dihydrostreptose-streptidine-6-phosphate dihydrostreptosyltransferase (EC 2.4.2.27): dTDP-L-dihydrostreptose + streptidine 6-phosphate = dTDP + O-(1->4)-alpha-L-dihydrostreptosyl-streptidine 6-phosphate
   note: natural substrates
   ids: KEGG R04222; MetaCyc 2.4.2.27-RXN; BRENDA BR47488
- scyllo-inosamine 4-kinase (EC 2.7.1.65): ATP + 1-amino-1-deoxy-scyllo-inositol = ADP + 1-amino-1-deoxy-scyllo-inositol 4-phosphate
   note: natural substrates
   ids: KEGG R03384; MetaCyc SCYLLO-INOSAMINE-KINASE-RXN; BRENDA BR47386
- no enzyme assigned: O-(1->4)-alpha-L-Dihydrostreptosyl-streptidine 6-phosphate + NDP-N-methyl-L-glucosamine <=> Dihydrostreptomycin 6-phosphate + NDP
   note: natural substrates
   ids: KEGG R06365
- dTDP-4-dehydrorhamnose 3,5-epimerase (EC 5.1.3.13) [Escherichia coli K-12 rfbC; Arabidopsis thaliana NRS/ER]: dTDP-4-dehydro-6-deoxy-alpha-D-glucose = dTDP-4-dehydro-beta-L-rhamnose
   note: natural substrates
   ids: KEGG R06514; MetaCyc DTDPDEHYDRHAMEPIM-RXN; SABIO-RK 2651; BRENDA BR188,BS368619
- no enzyme assigned: 1-Guanidino-1-deoxy-scyllo-inositol <=> 1D-1-Guanidino-1-deoxy-3-dehydro-scyllo-inositol
   note: dehydrogenase   incomplete reaction; natural substrates
   ids: KEGG R08843
- streptomycin-6-phosphatase (EC 3.1.3.39): streptomycin 6-phosphate + H2O = streptomycin + phosphate
   note: natural substrates
   ids: KEGG R02228; MetaCyc STREPTOMYCIN-6-PHOSPHATASE-RXN; BRENDA BR15941
- streptomycin 6-kinase (EC 2.7.1.72): ATP + streptomycin = ADP + streptomycin 6-phosphate
   note: natural substrates
   ids: KEGG R02225; MetaCyc STREPTOMYCIN-6-KINASE-RXN; BRENDA BR47799
- no enzyme assigned: Streptomycin 6-phosphate + NADH + H+ <=> Dihydrostreptomycin 6-phosphate + NAD+
   note: natural substrates
   ids: KEGG R05515
Gene names in square brackets are Swiss-Prot proteins with that EC number.

Pathway: Streptomycin biosynthesis (KEGG pathway; reactions matched in BKMS-react)